RHEA:47532: chenodeoxycholate + NAD(+) = 3-oxochenodeoxycholate + NADH + H(+)

Left side:
- chenodeoxycholate: CHEBI:36234; formula C24H39O4, charge -1; SMILES C[C@H](CCC(=O)[O-])[C@H]1CC[C@H]2[C@@H]3[C@H](O)C[C@@H]4C[C@H](O)CC[C@]4(C)[C@H]3CC[C@]12C
- NAD(+) [NAD(1−)]: CHEBI:57540; formula C21H26N7O14P2, charge -1; SMILES NC(=O)c1ccc[n+]([C@@H]2O[C@H](COP(=O)([O-])OP(=O)([O-])OC[C@H]3O[C@@H](n4cnc5c(N)ncnc54)[C@H](O)[C@@H]3O)[C@@H](O)[C@H]2O)c1
Right side:
- 3-oxochenodeoxycholate [7α-hydroxy-3-oxo-5β-cholan-24-oate]: CHEBI:87731; formula C24H37O4, charge -1; SMILES C[C@H](CCC(=O)[O-])[C@H]1CC[C@H]2[C@@H]3[C@H](O)C[C@@H]4CC(=O)CC[C@]4(C)[C@H]3CC[C@]12C
- NADH [NADH(2−)]: CHEBI:57945; formula C21H27N7O14P2, charge -2; SMILES NC(=O)C1=CN([C@@H]2O[C@H](COP(=O)([O-])OP(=O)([O-])OC[C@H]3O[C@@H](n4cnc5c(N)ncnc54)[C@H](O)[C@@H]3O)[C@@H](O)[C@H]2O)C=CC1
- H(+) [hydron]: CHEBI:15378; formula H, charge 1; SMILES [H+]
Reaction SMILES (left to right): [H][C@@]12C[C@H](O)CC[C@]1(C)[C@@]1([H])CC[C@@]3(C)[C@@]([H])(CC[C@]3([H])[C@H](C)CCC(=O)[O-])[C@]1([H])[C@H](O)C2.NC(=O)C1=CC=C[N+]([C@@H]2O[C@H](COP(=O)([O-])OP(=O)([O-])OC[C@H]3O[C@@H](N4C=NC5=C4N=CN=C5N)[C@H](O)[C@@H]3O)[C@@H](O)[C@H]2O)=C1>>[H][C@@]12CC(=O)CC[C@]1(C)[C@@]1([H])CC[C@@]3(C)[C@@]([H])(CC[C@]3([H])[C@H](C)CCC(=O)[O-])[C@]1([H])[C@H](O)C2.NC(=O)C1=CN([C@@H]2O[C@H](COP(=O)([O-])OP(=O)([O-])OC[C@H]3O[C@@H](N4C=NC5=C4N=CN=C5N)[C@H](O)[C@@H]3O)[C@@H](O)[C@H]2O)C=CC1.[H+]
Status: approved, chemically balanced.

Enzymes curated in Swiss-Prot (1 proteins, 1 organisms):
- Eggerthella lenta (strain ATCC 25559 / DSM 2243 / CCUG 17323 / JCM 9979 / KCTC 3265 / NCTC 11813 / VPI 0255 / 1899 B) (Eubacterium lentum): Elen_0690, 3alpha-hydroxysteroid dehydrogenase (C8WMP0; physiological direction left-to-right; experimental; PMID:26192599)

Literature: PMID:26192599
